propargylglycine
Rattus norvegicus, Comparative Toxicogenomics Database, MeSH C009055

Propargylglycine results in decreased activity of protein:
- Cth (PMID 35577173)

Interactions in context:
- propargylglycine inhibits the reaction [Cisplatin results in increased expression of TNF protein] (PMID 20656754)

Effects on cell and tissue processes:
- propargylglycine inhibits the reaction [Cysteine results in increased hydrogen sulfide biosynthetic process], in Muscle Fibers, Skeletal, Cell Line, Transformed (PMID 35577173)
- propargylglycine inhibits the reaction [[Cysteine results in increased hydrogen sulfide biosynthetic process] which results in increased abundance of Hydrogen Sulfide], in Muscle Fibers, Skeletal, Cell Line, Transformed (PMID 35577173)
- propargylglycine inhibits the reaction [Glucose deficiency results in increased hydrogen sulfide biosynthetic process], in Muscle Fibers, Skeletal, Cell Line, Transformed (PMID 35577173)
- propargylglycine inhibits the reaction [[Glucose deficiency results in increased hydrogen sulfide biosynthetic process] which results in increased abundance of Hydrogen Sulfide], in Muscle Fibers, Skeletal, Cell Line, Transformed (PMID 35577173)
